Reaction: pyruvate (MNXM23) + a carboxylate (MNXM739611) = a 3-acylpyruvate (MNXM5510) + H2O (WATER)
Not balanced or not checked.
Compounds:
- pyruvate (MNXM23; chebi:15361), C3H3O3, charge -1, SMILES CC(=O)C(=O)[O-]
- a carboxylate (MNXM739611; chebi:29067), CO2*, charge -1, SMILES [*]C(=O)[O-]
- a 3-acylpyruvate (MNXM5510; chebi:57278), C4H2O4*, charge -1, SMILES [*]C(=O)CC(=O)C(=O)[O-]
- H2O (WATER; mnx:WATER), H2O, charge 0, SMILES [H]O[H]

The same reaction in each source database:
- Rhea: a 3-acylpyruvate + H2O = a carboxylate + pyruvate + H(+)

Names: acylpyruvate hydrolase
EC numbers: 3.7.1.5 (acylpyruvate hydrolase)
Source identifiers: Rhea 19009
MetaNetX MNXR165993
